EC 1.1.99.41: 3-hydroxy-1,2-didehydro-2,3-dihydrotabersonine reductase (BRENDA)
Reaction: (3R)-3-hydroxy-16-methoxy-2,3-dihydrotabersonine + acceptor = (3R)-3-hydroxy-16-methoxy-1,2-didehydro-2,3-dihydrotabersonine + reduced acceptor
Class: Oxidoreductases > Acting on the CH-OH group of donors > With unknown physiological acceptors
Synonyms: ADHL1, BARS1, T3R, tabersonine 3-reductas, tabersonine 3-reductase
MetaCyc pathways: vindoline, vindorosine and vinblastine biosynthesis

Edge, A.; Qu, Y.; Easson, M.L.A.E.; Thamm, A.M.K.; Kim, K.H.; De Luca, V. A tabersonine 3-reductase Catharanthus roseus mutant accumulates vindoline pathway intermediates (2018), Planta, 247, 155-169 .
Organisms: Catharanthus roseus
Protein: T3R (A0A161CAI1)
Substrates and products: 16-methoxytabersonine + NADPH + H+ -> 3-hydroxy-16-methoxy-2,3-dihydrotabersonine; tabersonine + NADPH + H+ -> 2,3-dihydro-3-hydroxytabersonine + NADP+
Source tissue: leaf
Variants: H189Y (the mutation diminishes the activity of the enzyme by 95%); T305T (inactive)
Cloning: expressed in Escherichia coli BL21-(DE3) cells
Purification: Ni-NTA column chromatography
Names used: T3R; tabersonine 3-reductas

Qu, Y.; Easson, M.L.; Froese, J.; Simionescu, R.; Hudlicky, T.; De Luca, V. Completion of the seven-step pathway from tabersonine to the anticancer drug precursor vindoline and its assembly in yeast (2015), Proc. Natl. Acad. Sci. USA, 112, 6224-6229 .
Organisms: Catharanthus roseus
Protein: T3R (A0A161CAI1) (cultivar Little Delicata)
Natural substrates and products: 16-methoxytabersonine + NADPH + H+ -> 3-hydroxy-16-methoxy-2,3-dihydrotabersonine; tabersonine + NADPH + H+ -> 2,3-dihydro-3-hydroxytabersonine + NADP+
Substrates and products: 16-hydroxytabersonine + NADPH + H+ -> ?; 2,3-dihydrotabersonine + NADPH + H+ -> ?
Source tissue: epidermis; leaf
Names used: ADHL1; T3R; tabersonine 3-reductas